Organism: Yersinia pseudotuberculosis serotype O:1b (strain IP 31758)

Member: N-acetylmuramic acid 6-phosphate etherase, gene murQ (YpsIP31758_1143), UniProt A7FFU6, EC 4.2.1.126
  N-acetyl-D-muramate 6-phosphate + H2O = N-acetyl-D-glucosamine 6-phosphate + (R)-lactate [RHEA:26410]
  Function: Specifically catalyzes the cleavage of the D-lactyl ether substituent of MurNAc 6-phosphate, producing GlcNAc 6-phosphate and D-lactate. Together with AnmK, is also required for the utilization of anhydro-N-acetylmuramic acid (anhMurNAc) either imported from the medium or derived from its own cell wall murein, and thus plays a role in cell wall recycling.
  Evidence for the pathway: by sequence model

Pathway: N-acetylmuramate degradation (amino-sugar metabolism) in Yersinia pseudotuberculosis serotype O:1b (strain IP 31758).
